# Lestaurtinib (USAN/INN)
KEGG drug D04696

[Properties]
- Formula: C26H21N3O4
- Exact mass: 439.1532
- Mol weight: 439.46

[Efficacy]
- Antineoplastic, Receptor tyrosine kinase inhibitor

[Targets]
- FLT3 (CD135)

[Pathways of the targets]
- MAPK signaling pathway (hsa04010)
- PI3K-Akt signaling pathway (hsa04151)
- Pathways in cancer (hsa05200)

[Interactions]
- Drug interaction

[Class]
- Antineoplastic
- DG01918  Tyrosine kinase inhibitor
- DG01917  Receptor tyrosine kinase inhibitor

[Classification]
- Drug groups > Antineoplastic > DG01918  Tyrosine kinase inhibitor > DG01917  Receptor tyrosine kinase inhibitor
- Target-based classification of drugs > Protein kinases > Receptor tyrosine kinases (RTK) > PDGFR family > FLT3 (CD135)

[Comment]
- Treatment of tumors such as prostate and pancreatic carcinomas

[Cross-references]
- CAS: 111358-88-4
- PubChem: 47206529
- PDB-CCD: 2V9[PDBj]
- LigandBox: D04696
- NIKKAJI: J1.110.569F
